A compound

## Properties
Formula: C17H16O5
Exact mass: 300.0998
Mol weight: 300.30

## Classification
Lipids > PK  Polyketides > PK12 Flavonoids > PK1207 Pterocarpans
Phytochemical compounds > Flavonoids > Isoflavonoids > Pterocarpans

Name of this compound: 4-Hydroxyhomopterocarpin
KEGG compound C10461

## Cross-references
CAS: 61135-95-3
PubChem: 12644
LIPIDMAPS: LMPK12070072
KNApSAcK: C00002536
NIKKAJI: J932.083K
